Reaction: S-sulfosulfanyl-L-cysteinyl-[SoxY protein] (MNXM1090857) + H2O (WATER) = S-sulfanyl-L-cysteinyl-[SoxY protein] (MNXM1090940) + sulfate (MNXM58)
Not balanced or not checked.

The same reaction in each source database:
- Rhea: S-sulfosulfanyl-L-cysteinyl-[SoxY protein] + H2O = S-sulfanyl-L-cysteinyl-[SoxY protein] + sulfate + H(+)

Names: S-sulfosulfanyl-L-cysteine sulfohydrolase
EC numbers: 3.1.6.20 (S-sulfosulfanyl-L-cysteine sulfohydrolase)
Source identifiers: Rhea 48264
MetaNetX MNXR169177
